Category: MUTATION
Organism: Homo sapiens
Source: IntOGen, type

Members (460):
1. ABL2, ACACA, ACAD8, ACO1, ACSL3, ACSL6, ACTB, ACTG1, ACTG2, ACVR1B, ACVR2A, ADAM10, ADCY1, ADGRL2, AFDN, AFF4, AGO3, AHCTF1, AHNAK, AHR, AKAP9, AKT1, ALK, AMER1, ANK3, APAF1, APC, AQR, ARAP3, ARFGAP1, ARFGAP3, ARFGEF1, ARFGEF2, ARHGAP26, ARHGAP29, ARHGAP35, ARHGEF2, ARHGEF6, ARID1A, ARID1B, ARID2, ARID4A, ARID4B, ARID5B, ASH1L, ASPM, ASXL1, ATF1, ATIC, ATM
2. ATP6AP2, ATR, ATRX, AXIN1, AXIN2, B2M, BAP1, BAZ2B, BCL11A, BCLAF1, BCOR, BLM, BMAL1, BMPR2, BNC2, BPTF, BRAF, BRCA1, BRCA2, BRWD1, CAD, CAPN7, CARM1, CASP1, CASP8, CAST, CAT, CBFB, CCAR1, CCND1, CCT5, CDC27, CDC73, CDH1, CDK12, CDK4, CDKN1A, CDKN1B, CDKN2A, CEBPA, CEP290, CHD1L, CHD3, CHD4, CHD6, CHD8, CHD9, CHEK2, CIC, CIITA
3. CLASP2, CLCC1, CLOCK, CLSPN, CLTC, CNOT1, CNOT3, CNOT4, CNTNAP1, COL1A1, COPS2, CREBBP, CRNKL1, CRTC3, CSDE1, CSNK1G3, CSNK2A1, CTCF, CTNNB1, CTNND1, CTTN, CUL1, CUL2, CUL3, CUX1, CYLD, CYTH4, DDX3X, DDX5, DEPDC1B, DHX15, DHX35, DHX9, DICER1, DIS3, DLG1, DNMT3A, EEF1A1, EEF1B2, EFTUD2, EGFR, EIF1AX, EIF2AK3, EIF4A2, EIF4G1, EIF4G3, ELF1, ELF3, ELF4, EP300
4. EPC1, EPHA1, EPHA2, EPHA4, EPHB2, ERBB2, ERBB3, ERBIN, ERCC2, EZH2, F8, FAF1, FANCI, FAS, FAT1, FAT2, FBXO11, FBXW7, FCRL4, FGFR1, FGFR2, FGFR3, FIP1L1, FKBP5, FLT3, FMR1, FN1, FOXA1, FOXA2, FOXP1, FRG1, FUBP1, FUS, FXR1, G3BP1, G3BP2, GATA3, GNA11, GNAI1, GNAS, GNG2, GOLGA5, GPS2, GPSM2, HCFC1, HDAC3, HDAC9, HGF, HLA-A, HLA-B
5. HLF, HNF1A, HNRNPDL, HRAS, HSP90AA1, HSP90AB1, HSPA8, IDH1, IDH2, ING1, INPP4A, INPPL1, IREB2, IRF2, IRF6, IRF7, IRS2, ITGA9, ITSN1, JMY, KALRN, KAT6B, KDM5C, KDM6A, KDR, KEAP1, KIT, KLF4, KLF6, KMT2A, KMT2B, KMT2C, KMT2D, KRAS, LAMA2, LCP1, LDHA, LIMA1, LNPEP, LRP6, LRPPRC, MACF1, MAGI2, MAP2K1, MAP2K4, MAP3K1, MAP3K11, MAP3K4, MAP4K1, MAP4K3
6. MAT2A, MAX, MCM3, MCM8, MECOM, MED12, MED17, MED23, MED24, MEF2C, MEN1, MET, MFNG, MGA, MGMT, MLH1, MLH3, MMP2, MNDA, MRTFA, MSR1, MTOR, MUC20, MYB, MYC, MYCN, MYD88, MYH10, MYH11, MYH14, MYH9, NAP1L1, NCF2, NCK1, NCKAP1, NCOR1, NCOR2, NDRG1, NEDD4L, NF1, NF2, NFATC4, NFE2L2, NKX3-1, NOTCH1, NOTCH2, NPM1, NR2F2, NR4A2, NRAS
7. NSD1, NSD2, NSD3, NTN4, NTRK2, NUP107, NUP93, NUP98, NUTM1, PABPC1, PABPC3, PAX5, PBRM1, PCBP1, PCDH18, PCSK5, PCSK6, PER1, PGR, PHF6, PIK3C2B, PIK3CA, PIK3CB, PIK3R1, PIK3R3, PIP5K1A, PLCB1, PLCG1, PLXNA1, PLXNB2, POLR2B, POM121, PPM1D, PPP2R1A, PPP2R5A, PPP2R5C, PPP6C, PRKAR1A, PRKCZ, PRPF8, PRRX1, PSIP1, PSMA6, PSMD11, PSME3, PTCH1, PTEN, PTGS1, PTPN11, PTPRF
8. PTPRU, RAC1, RAD21, RAD23B, RASA1, RASA2, RASGRP1, RB1, RBBP7, RBM10, RBM5, RFC4, RGS3, RHEB, RHOA, RHOT1, ROBO2, RPGR, RPL22, RPL5, RPSA2, RTN4, RUNX1, SCAI, SEC24D, SEC31A, SETD2, SETDB1, SF3A3, SF3B1, SFPQ, SH2B3, SHMT1, SIN3A, SMAD2, SMAD4, SMARCA1, SMARCA4, SMARCB1, SMC1A, SMO, SMURF2, SOS1, SOS2, SOX17, SOX9, SPOP, SPRR3, SPTAN1, SRGAP1
9. SRGAP3, STAG1, STAG2, STARD13, STIP1, STK11, STK4, SUZ12, SVEP1, SYK, SYNCRIP, TAF1, TAOK1, TAOK2, TBL1XR1, TBX3, TCF12, TCF4, TCF7L2, TENT5C, TET2, TFDP1, TFDP2, TGFBR2, THRAP3, TJP1, TJP2, TNPO1, TNPO2, TOM1, TP53, TP53BP1, TRERF1, TRIO, TRIP10, TSC1, TXNIP, U2AF1, UPF3B, USP6, VHL, VIM, WASF3, WIPF1, WNK1, WNT5A, WT1, XPO1, XRN1, YBX1
10. YBX3, ZC3H11A, ZFHX3, ZFP36L1, ZFP36L2, ZMYM2, ZNF292, ZNF638, ZNF750, ZNF814